Hexokinase-1 (HK1, UniProt P19367)

Organism: Homo sapiens
EC: 2.7.1.1

Reactions catalysed:
D-Fructose + Adenosine triphosphate => Fructose 6-phosphate + Adenosine diphosphate
Glucosamine + Adenosine triphosphate => Glucosamine 6-phosphate + Adenosine diphosphate
D-Mannose + Adenosine triphosphate => Mannose 6-phosphate + Adenosine diphosphate
α-D-Glucose + Adenosine triphosphate => Glucose 6-phosphate + Adenosine diphosphate
D-Glucose + Adenosine triphosphate => Glucose 6-phosphate + ADP-glucose
α-D-Glucose => Glucose 6-phosphate